Caption: Micronucleus-derived DNA activates the cGAS-STING signaling pathway. DNA double-strand breaks caused by physical or chemical factors during mitosis can be repaired by homologous recombination in normal cells. However, due to the instability of the cancer genome, chromosomal missegregation is often caused during mitosis, resulting in the formation of micronuclei. The nuclear membrane of these micronuclei is fragile and easily ruptured, causing the DNA to leak into the cytoplasm, which in turn activates the cGAS-STING signaling pathway.
Paper: A Variety of Nucleic Acid Species Are Sensed by cGAS, Implications for Its Diverse Functions. Dawei Wang, et al. Front Immunol. 2022;13:826880. PMC8854490, F4
Pathway figure: Variety of Nucleic Acid Species Are Sensed by cGAS, Implications for Its Diverse Functions
